protein-N(pi)-phosphohistidine--D-glucose phosphotransferase
Rhea reaction RHEA:33367

Enzyme classification: EC 2.7.1.199, protein-N(pi)-phosphohistidine--D-glucose phosphotransferase
Equation: N(pros)-phospho-L-histidyl-[protein] + D-glucose(out) = D-glucose 6-phosphate(in) + L-histidyl-[protein]
Participants:
- N(pros)-phospho-L-histidyl-[protein]: GENERIC:9746; reactive part N(pros)-phospho-L-histidine residue (CHEBI:64837)
- D-glucose [D-glucopyranose] (outside): CHEBI:4167; formula C6H12O6, charge 0; SMILES OC[C@H]1OC(O)[C@H](O)[C@@H](O)[C@@H]1O
- D-glucose 6-phosphate [D-glucopyranose 6-phosphate(2−)] (inside): CHEBI:61548; formula C6H11O9P, charge -2; SMILES O=P([O-])([O-])OC[C@H]1OC(O)[C@H](O)[C@@H](O)[C@@H]1O
- L-histidyl-[protein]: GENERIC:9745; reactive part L-histidine residue (CHEBI:29979)
Reaction SMILES (left to right): *N[C@@H](CC1=CN=CN1P(=O)([O-])[O-])C(*)=O.OC[C@H]1OC(O)[C@H](O)[C@@H](O)[C@@H]1O>>O=P([O-])([O-])OC[C@H]1OC(O)[C@H](O)[C@@H](O)[C@@H]1O.*N[C@@H](CC1=CNC=N1)C(*)=O
Status: approved, transport across a membrane, chemically balanced.
Cross-references: EcoCyc TRANS-RXN-157; MetaCyc TRANS-RXN-157; KEGG R02738

Enzymes curated in Swiss-Prot (33 proteins, 33 organisms):
- Escherichia coli (strain K12): ptsG, PTS system glucose-specific EIICB component (P69786; experimental; PMID:3129430)
- Salmonella typhimurium (strain LT2 / SGSC1412 / ATCC 700720): ptsG, PTS system glucose-specific EIICB component (P37439; experimental; PMID:6292227)
- Bacillus subtilis (strain 168): ptsG, PTS system glucose-specific EIICBA component (P20166; curator inference; PMID:30038046)
- Buchnera aphidicola subsp. Acyrthosiphon pisum (strain APS) (Acyrthosiphon pisum symbiotic bacterium): ptsG, PTS system glucose-specific EIICB component (P57437; by similarity)
- Buchnera aphidicola subsp. Baizongia pistaciae (strain Bp): ptsG, PTS system glucose-specific EIICB component (Q89AG6; by similarity)
- Buchnera aphidicola subsp. Schizaphis graminum (strain Sg): ptsG, PTS system glucose-specific EIICB component (Q8K9J0; by similarity)
- Corynebacterium glutamicum (Brevibacterium saccharolyticum): ptsG, PTS system glucose-specific EIIBCA component (Q45298; by similarity)
- Escherichia coli O157:H7: ptsG, PTS system glucose-specific EIICB component (P69788; by similarity)
- Escherichia coli O6:H1 (strain CFT073 / ATCC 700928 / UPEC): ptsG, PTS system glucose-specific EIICB component (P69787; by similarity)
- Geobacillus stearothermophilus (Bacillus stearothermophilus): ptsG, PTS system glucose-specific EIICBA component (P42015; by similarity)
- Mycoplasmoides genitalium (strain ATCC 33530 / DSM 19775 / NCTC 10195 / G37) (Mycoplasma genitalium): ptsG, PTS system glucose-specific EIICBA component (P47315; by similarity)
- Mycoplasmoides pneumoniae (strain ATCC 29342 / M129 / Subtype 1) (Mycoplasma pneumoniae): ptsG, PTS system glucose-specific EIICBA component (P75569; by similarity)
- Staphylococcus aureus (strain COL): ptsG, PTS system glucose-specific EIICBA component (Q5HJI3; by similarity)
- Staphylococcus aureus (strain JH1): ptsG, PTS system glucose-specific EIICBA component (A6TXX3; by similarity)
- Staphylococcus aureus (strain JH9): ptsG, PTS system glucose-specific EIICBA component (A5IP58; by similarity)
- Staphylococcus aureus (strain MRSA252): ptsG, PTS system glucose-specific EIICBA component (Q6GKB7; by similarity)
- Staphylococcus aureus (strain MSSA476): ptsG, PTS system glucose-specific EIICBA component (Q6GCT7; by similarity)
- Staphylococcus aureus (strain MW2): ptsG, PTS system glucose-specific EIICBA component (Q8NYM1; by similarity)
- Staphylococcus aureus (strain Mu3 / ATCC 700698): ptsG, PTS system glucose-specific EIICBA component (A7WXI2; by similarity)
- Staphylococcus aureus (strain Mu50 / ATCC 700699): ptsG, PTS system glucose-specific EIICBA component (Q99X32; by similarity)
- Staphylococcus aureus (strain N315): ptsG, PTS system glucose-specific EIICBA component (Q7A807; by similarity)
- Staphylococcus aureus (strain NCTC 8325 / PS 47): ptsG, PTS system glucose-specific EIICBA component (Q2G1G8; by similarity)
- Staphylococcus aureus (strain Newman): ptsG, PTS system glucose-specific EIICBA component (A6QDH3; by similarity)
- Staphylococcus aureus (strain USA300 / TCH1516): ptsG, PTS system glucose-specific EIICBA component (A8Z0F5; by similarity)
- Staphylococcus aureus (strain USA300): ptsG, PTS system glucose-specific EIICBA component (Q2FK73; by similarity)
- Staphylococcus aureus (strain bovine RF122 / ET3-1): ptsG, PTS system glucose-specific EIICBA component (Q2YUZ1; by similarity)
- Staphylococcus carnosus (strain TM300): ptsG, PTS system glucose-specific EIICBA component (Q57071; curator inference; PMID:10537210)
- Staphylococcus epidermidis: ptsG, PTS system glucose-specific EIICBA component (Q8VRH0; by similarity)
- Staphylococcus epidermidis (strain ATCC 12228 / FDA PCI 1200): ptsG, PTS system glucose-specific EIICBA component (Q7CCJ4; by similarity)
- Staphylococcus epidermidis (strain ATCC 35984 / DSM 28319 / BCRC 17069 / CCUG 31568 / BM 3577 / RP62A): ptsG, PTS system glucose-specific EIICBA component (Q5HL73; by similarity)
- Staphylococcus haemolyticus (strain JCSC1435): ptsG, PTS system glucose-specific EIICBA component (Q4L945; by similarity)
- Staphylococcus saprophyticus subsp. saprophyticus (strain ATCC 15305 / DSM 20229 / NCIMB 8711 / NCTC 7292 / S-41): ptsG, PTS system glucose-specific EIICBA component (Q4A0C4; by similarity)
- Streptococcus pneumoniae serotype 4 (strain ATCC BAA-334 / TIGR4): exp5, PTS system glucose-specific EIICBA component (P35595; by similarity)

Literature: PMID:3023349, PMID:6754734, PMID:10537210, PMID:3129430, PMID:6292227
